iPC815: genome-scale metabolic model of Yersinia pestis CO92
A model in the BiGG Models knowledgebase.

The model has 1961 reactions, 1552 metabolites and 815 genes. Metabolites by compartment: cytosol 873, periplasm 398, extracellular space 281.

Subsystems (reactions, genes):
- Extracellular exchange: 281, 0
- Transport; Inner Membrane: 255, 126
- Transport; Outer Membrane Porin: 245, 1
- Glycerophospholipid Metabolism: 205, 16
- Cofactor and Prosthetic Group Biosynthesis: 126, 114
- Nucleotide Salvage Pathway: 100, 50
- Cell Envelope Biosynthesis: 99, 36
- Alternate Carbon Metabolism: 76, 59
- Inorganic Ion Transport and Metabolism: 54, 42
- Reactions with no subsystem: 50, 11
- Membrane Lipid Metabolism: 41, 12
- Transport; Outer Membrane: 33, 8
- Oxidative Phosphorylation: 32, 54
- Arginine and Proline Metabolism: 30, 30
- Lipopolysaccharide Biosynthesis / Recycling: 29, 23
- Murein Recycling: 27, 16
- Purine and Pyrimidine Biosynthesis: 24, 22
- Glycolysis/Gluconeogenesis: 20, 21
- tRNA Charging: 20, 21
- Unassigned: 18, 24
- Tyrosine; Tryptophan; and Phenylalanine Metabolism: 17, 16
- Valine; Leucine; and Isoleucine Metabolism: 15, 11
- Threonine and Lysine Metabolism: 14, 15
- Cysteine Metabolism: 13, 20
- Glycine and Serine Metabolism: 10, 9
- Citric Acid Cycle: 10, 16
- Histidine Metabolism: 10, 9
- Pentose Phosphate Pathway: 10, 10
- Murein Biosynthesis: 10, 6
- Pyruvate Metabolism: 9, 12
- Alanine and Aspartate Metabolism: 8, 8
- Anaplerotic Reactions: 8, 8
- Methionine Metabolism: 7, 10
- Lipopolysaccharide biosynthesis: 7, 7
- purine metabolism: 6, 1
- Folate Metabolism: 4, 6
- Nitrogen Metabolism: 4, 4
- Methylglyoxal Metabolism: 3, 4
- Glutamate Metabolism: 3, 3
- Biomass and maintenance functions: 3, 1
- Amino acid metabolism: 3, 2
- Galactose Metabolism: 3, 1
- Glutamate metabolism: 2, 3
- Glyoxylate Metabolism: 2, 1
- tRNA charging: 2, 2
- iron metabolism: 2, 12
- Sulfur Metabolism: 2, 0
- flavin biosynthesis: 1, 0
- Folate biosynthesis: 1, 1
- Glyoxylate and dicarboxylate metabolism: 1, 0
- pyruvate metabolism: 1, 1
- carbohydrate metabolism: 1, 1
- galactose metabolism: 1, 1
- siderophore biosynthesis: 1, 1
- starch and sucrose metabolism: 1, 1
- nucleotide sugars metabolism: 1, 1

Biomass reaction 25C biomass: 0.05 5-Methyltetrahydrofolate [cytosol] + 5e-05 Acetyl-CoA [cytosol] + 0.931 L-Alanine [cytosol] + 0.001 AMP [cytosol] + 0.25 L-Arginine [cytosol] + 0.26 L-Asparagine [cytosol] + 0.32 L-Aspartate [cytosol] + 45.7318 ATP [cytosol] + 0.0011 Cardiolipin (tetratetradecanoyl, n-C14:0) [periplasm] + 0.002 Cardiolipin (tetrahexadecanoyl, n-C16:0) [periplasm] + 0.0028 Cardiolipin (tetrahexadec-9-enoyl, n-C16:1) [periplasm] + 0.002 Cardiolipin (tetraoctadec-11-enoyl, n-C18:1) [periplasm] + 6e-06 Coenzyme A [cytosol] + 0.126 CTP [cytosol] + 0.073 L-Cysteine [cytosol] + 0.0247 DATP [cytosol] + 0.0254 DCTP [cytosol] + 0.0254 DGTP [cytosol] + 0.0247 DTTP [cytosol] + 1e-05 Flavin adenine dinucleotide oxidized [cytosol] + 0.27 L-Glutamine [cytosol] + 0.31 L-Glutamate [cytosol] + 0.91 Glycine [cytosol] + 0.154 Glycogen [cytosol] + 0.203 GTP [cytosol] + 45.5608 H2O [cytosol] + 0.12 L-Histidine [cytosol] + 0.39 L-Isoleucine [cytosol] + 0.69 L-Leucine [cytosol] + 0.001 LPS with hexaacyl lipidA [cytosol] + 0.001 LPS with pentaacyl lipidA [cytosol] + 0.002 LPS with tetraacyl lipidA [cytosol] + 0.25 L-Lysine [cytosol] + 0.14 L-Methionine [cytosol] + 0.00215 Nicotinamide adenine dinucleotide [cytosol] + 5e-05 Nicotinamide adenine dinucleotide - reduced [cytosol] + 0.00013 Nicotinamide adenine dinucleotide phosphate [cytosol] + 0.0004 Nicotinamide adenine dinucleotide phosphate - reduced [cytosol] + 0.0064 Phosphatidylethanolamine (ditetradecanoyl, n-C14:0) [periplasm] + 0.011 Phosphatidylethanolamine (dihexadecanoyl, n-C16:0) [periplasm] + 0.016 Phosphatidylethanolamine (dihexadec-9enoyl, n-C16:1) [periplasm] + 0.011 Phosphatidylethanolamine (dioctadec-11-enoyl, n-C18:1) [periplasm] + 0.0008 Phosphatidylglycerol (ditetradecanoyl, n-C14:0) [periplasm] + 0.0014 Phosphatidylglycerol (dihexadecanoyl, n-C16:0) [periplasm] + 0.002 Phosphatidylglycerol (dihexadec-9-enoyl, n-C16:1) [periplasm] + 0.0014 Phosphatidylglycerol (dioctadec-11-enoyl, n-C18:1) [periplasm] + 0.19 L-Phenylalanine [cytosol] + 0.32 L-Proline [cytosol] + 0.035 Putrescine [cytosol] + 0.52 L-Serine [cytosol] + 0.007 Spermidine [cytosol] + 3e-06 Succinyl-CoA [cytosol] + 0.38 L-Threonine [cytosol] + 0.053 L-Tryptophan [cytosol] + 0.13 L-Tyrosine [cytosol] + 0.003 UDPglucose [cytosol] + 0.136 UTP [cytosol] + 0.5 L-Valine [cytosol] => 45.5608 ADP [cytosol] + 45.5603 H+ [cytosol] + 45.5628 Phosphate [cytosol] + 0.7302 Diphosphate [cytosol]

Biomass reaction 37C biomass: 0.05 5-Methyltetrahydrofolate [cytosol] + 5e-05 Acetyl-CoA [cytosol] + 0.931 L-Alanine [cytosol] + 0.001 AMP [cytosol] + 0.25 L-Arginine [cytosol] + 0.26 L-Asparagine [cytosol] + 0.32 L-Aspartate [cytosol] + 45.7318 ATP [cytosol] + 0.00086 Cardiolipin (tetratetradecanoyl, n-C14:0) [periplasm] + 0.0025 Cardiolipin (tetrahexadecanoyl, n-C16:0) [periplasm] + 0.0011 Cardiolipin (tetrahexadec-9-enoyl, n-C16:1) [periplasm] + 0.00081 Cardiolipin (tetraoctadec-11-enoyl, n-C18:1) [periplasm] + 6e-06 Coenzyme A [cytosol] + 0.126 CTP [cytosol] + 0.073 L-Cysteine [cytosol] + 0.0247 DATP [cytosol] + 0.0254 DCTP [cytosol] + 0.0254 DGTP [cytosol] + 0.0247 DTTP [cytosol] + 1e-05 Flavin adenine dinucleotide oxidized [cytosol] + 0.27 L-Glutamine [cytosol] + 0.31 L-Glutamate [cytosol] + 0.91 Glycine [cytosol] + 0.154 Glycogen [cytosol] + 0.203 GTP [cytosol] + 45.5608 H2O [cytosol] + 0.12 L-Histidine [cytosol] + 0.39 L-Isoleucine [cytosol] + 0.69 L-Leucine [cytosol] + 0.004 LPS with tetraacyl lipidA [cytosol] + 0.25 L-Lysine [cytosol] + 0.14 L-Methionine [cytosol] + 0.00215 Nicotinamide adenine dinucleotide [cytosol] + 5e-05 Nicotinamide adenine dinucleotide - reduced [cytosol] + 0.00013 Nicotinamide adenine dinucleotide phosphate [cytosol] + 0.0004 Nicotinamide adenine dinucleotide phosphate - reduced [cytosol] + 0.0058 Phosphatidylethanolamine (ditetradecanoyl, n-C14:0) [periplasm] + 0.017 Phosphatidylethanolamine (dihexadecanoyl, n-C16:0) [periplasm] + 0.0073 Phosphatidylethanolamine (dihexadec-9enoyl, n-C16:1) [periplasm] + 0.0054 Phosphatidylethanolamine (dioctadec-11-enoyl, n-C18:1) [periplasm] + 0.00088 Phosphatidylglycerol (ditetradecanoyl, n-C14:0) [periplasm] + 0.0025 Phosphatidylglycerol (dihexadecanoyl, n-C16:0) [periplasm] + 0.0011 Phosphatidylglycerol (dihexadec-9-enoyl, n-C16:1) [periplasm] + 0.00082 Phosphatidylglycerol (dioctadec-11-enoyl, n-C18:1) [periplasm] + 0.19 L-Phenylalanine [cytosol] + 0.32 L-Proline [cytosol] + 0.035 Putrescine [cytosol] + 0.52 L-Serine [cytosol] + 0.007 Spermidine [cytosol] + 3e-06 Succinyl-CoA [cytosol] + 0.38 L-Threonine [cytosol] + 0.053 L-Tryptophan [cytosol] + 0.13 L-Tyrosine [cytosol] + 0.003 UDPglucose [cytosol] + 0.136 UTP [cytosol] + 0.5 L-Valine [cytosol] => 45.5608 ADP [cytosol] + 45.5603 H+ [cytosol] + 45.5628 Phosphate [cytosol] + 0.7302 Diphosphate [cytosol]